Reaction: a ketone + H(+) + NH4(+) + NADPH = a secondary alkyl amine + NADP(+) + H2O
Mass and charge balanced.
Compounds:
- a ketone (MNXM1364674; chebi:17087), CO*2, charge 0, SMILES [*]C([*])=O
- H(+) (MNXM1; mnx:PROTON), H, charge 1, SMILES [H+]
- NH4(+) (MNXM729302; chebi:28938), H4N, charge 1, SMILES [H][N+]([H])([H])[H]
- NADPH (MNXM738702; chebi:57783), C21H26N7O17P3, charge -4, SMILES NC(=O)C1=CN([C@@H]2O[C@H](COP(=O)([O-])OP(=O)([O-])OC[C@H]3O[C@@H](N4C=NC5=C4N=CN=C5N)[C@H](OP(=O)([O-])[O-])[C@@H]3O)[C@@H](O)[C@H]2O)C=CC1
- a secondary alkyl amine (MNXM1561209; chebi:193112), CH4N*2, charge 1, SMILES [*]C([*])[NH3+]
- NADP(+) (MNXM5; chebi:58349), C21H25N7O17P3, charge -3, SMILES NC(=O)C1=CC=C[N+]([C@@H]2O[C@H](COP(=O)([O-])OP(=O)([O-])OC[C@H]3O[C@@H](N4C=NC5=C4N=CN=C5N)[C@H](OP(=O)([O-])[O-])[C@@H]3O)[C@@H](O)[C@H]2O)=C1
- H2O (WATER; mnx:WATER), H2O, charge 0, SMILES [H]O[H]

The same reaction in each source database:
- Rhea: a secondary alkyl amine + NADP(+) + H2O = a ketone + NH4(+) + NADPH + H(+)

Names: secondary-alkyl amine dehydrogenase [NAD(P)(+)]
EC numbers: 1.4.1.28 (secondary-alkyl amine dehydrogenase [NAD(P)(+)])
Source identifiers: Rhea 74179
MetaNetX MNXR202052
